Pathway figure: Photocatalytic degradation and transformation of pharmaceuticals using exfoliated metal-free g-C3N4
Paper: PMC12682146
